PRKCA, protein kinase C, alpha (Homo sapiens)
=============================================

Lipid-related gene in the LIPID MAPS Proteome Database (LMP001411). Gene ID 5578. UniProt P17252.

Synonyms: AAG6; PKC-alpha; PKCA; PRKACA
Map Location: 17q22-q23.2
EC Number: 2.7.11.13
Summary: Protein kinase C (PKC) is a family of serine- and threonine-specific protein kinases that can be activated by calcium and the second messenger diacylglycerol. PKC family members phosphorylate a wide variety of protein targets and are known to be involved in diverse cellular signaling pathways. PKC family members also serve as major receptors for phorbol esters, a class of tumor promoters. Each member of the PKC family has a specific expression profile and is believed to play a distinct role in cells. The protein encoded by this gene is one of the PKC family members. This kinase has been reported to play roles in many different cellular processes, such as cell adhesion, cell transformation, cell cycle checkpoint, and cell volume control. Knockout studies in mice suggest that this kinase may be a fundamental regulator of cardiac contractility and Ca(2+) handling in myocytes. [provided by RefSeq, Jul 2008]
Catalytic Activity: ATP + a protein = ADP + a phosphoprotein.
Cofactor: Name=Ca(2+); Xref=ChEBI
Enzyme Regulation: Classical (or conventional) PKCs (PRKCA, PRKCB and PRKCG) are activated by calcium and diacylglycerol (DAG) in the presence of phosphatidylserine. Three specific sites; Thr-497 (activation loop of the kinase domain), Thr-638 (turn motif) and Ser-657 (hydrophobic region), need to be phosphorylated for its full activation.
Function: Calcium-activated, phospholipid- and diacylglycerol (DAG)-dependent serine/threonine-protein kinase that is involved in positive and negative regulation of cell proliferation, apoptosis, differentiation, migration and adhesion, tumorigenesis, cardiac hypertrophy, angiogenesis, platelet function and inflammation, by directly phosphorylating targets such as RAF1, BCL2, CSPG4, TNNT2/CTNT, or activating signaling cascade involving MAPK1/3 (ERK1/2) and RAP1GAP. Involved in cell proliferation and cell growth arrest by positive and negative regulation of the cell cycle. Can promote cell growth by phosphorylating and activating RAF1, which mediates the activation of the MAPK/ERK signaling cascade, and/or by up-regulating CDKN1A, which facilitates active cyclin-dependent kinase (CDK) complex formation in glioma cells. In intestinal cells stimulated by the phorbol ester PMA, can trigger a cell cycle arrest program which is associated with the accumulation of the hyper-phosphorylated growth-suppressive form of RB1 and induction of the CDK inhibitors CDKN1A and CDKN1B. Exhibits anti-apoptotic function in glioma cells and protects them from apoptosis by suppressing the p53/TP53-mediated activation of IGFBP3, and in leukemia cells mediates anti-apoptotic action by phosphorylating BCL2. During macrophage differentiation induced by macrophage colony-stimulating factor (CSF1), is translocated to the nucleus and is associated with macrophage development. After wounding, translocates from focal contacts to lamellipodia and participates in the modulation of desmosomal adhesion. Plays a role in cell motility by phosphorylating CSPG4, which induces association of CSPG4 with extensive lamellipodia at the cell periphery and polarization of the cell accompanied by increases in cell motility. Is highly expressed in a number of cancer cells where it can act as a tumor promoter and is implicated in malignant phenotypes of several tumors such as gliomas and breast cancers. Negatively regulates myocardial contractility and positively regulates angiogenesis, platelet aggregation and thrombus formation in arteries. Mediates hypertrophic growth of neonatal cardiomyocytes, in part through a MAPK1/3 (ERK1/2)- dependent signaling pathway, and upon PMA treatment, is required to induce cardiomyocyte hypertrophy up to heart failure and death, by increasing protein synthesis, protein-DNA ratio and cell surface area. Regulates cardiomyocyte function by phosphorylating cardiac troponin T (TNNT2/CTNT), which induces significant reduction in actomyosin ATPase activity, myofilament calcium sensitivity and myocardial contractility. In angiogenesis, is required for full endothelial cell migration, adhesion to vitronectin (VTN), and vascular endothelial growth factor A (VEGFA)-dependent regulation of kinase activation and vascular tube formation. Involved in the stabilization of VEGFA mRNA at post-transcriptional level and mediates VEGFA-induced cell proliferation. In the regulation of calcium-induced platelet aggregation, mediates signals from the CD36/GP4 receptor for granule release, and activates the integrin heterodimer ITGA2B- ITGB3 through the RAP1GAP pathway for adhesion. During response to lipopolysaccharides (LPS), may regulate selective LPS-induced macrophage functions involved in host defense and inflammation. But in some inflammatory responses, may negatively regulate NF- kappa-B-induced genes, through IL1A-dependent induction of NF- kappa-B inhibitor alpha (NFKBIA/IKBA). Upon stimulation with 12-O- tetradecanoylphorbol-13-acetate (TPA), phosphorylates EIF4G1, which modulates EIF4G1 binding to MKNK1 and may be involved in the regulation of EIF4E phosphorylation. Phosphorylates KIT, leading to inhibition of KIT activity. Phosphorylates ATF2 which promotes cooperation between ATF2 and JUN, activating transcription. {ECO
Similarity: Belongs to the protein kinase superfamily. AGC Ser/Thr protein kinase family. PKC subfamily.
Similarity: Contains 1 AGC-kinase C-terminal domain.
Similarity: Contains 1 C2 domain. {ECO
Similarity: Contains 1 protein kinase domain.
Similarity: Contains 2 phorbol-ester/DAG-type zinc fingers.
Subcellular Location: Cytoplasm. Cell membrane; Peripheral membrane protein. Mitochondrion membrane ; Peripheral membrane protein . Nucleus.
Subunit: Recruited in a circadian manner into a nuclear complex which also includes BMAL1 and GNB2L1/RACK1 (By similarity). Interacts with ADAP1/CENTA1, CSPG4 and PRKCABP. Binds to SDPR in the presence of phosphatidylserine. Interacts with PICK1 (via PDZ domain). Interacts with TRIM41. {ECO
KEGG pathways: Adrenergic signaling in cardiomyocytes; Inflammatory mediator regulation of TRP channels; Oxytocin signaling pathway; Thyroid hormone signaling pathway
GO function: ATP binding (IEA); calcium-dependent protein kinase C activity (IEA); enzyme binding (IDA); histone kinase activity (H3-T6 specific) (IDA); protein kinase activity (IDA); protein kinase C activity (ISS); zinc ion binding (IEA)
GO process: activation of adenylate cyclase activity (ISS); activation of phospholipase C activity (TAS); angiogenesis (IEA); apoptotic signaling pathway (TAS); blood coagulation (TAS); cell adhesion (IEA); cellular calcium ion homeostasis (IEA); cellular response to carbohydrate stimulus (IEA); chondrocyte differentiation (IEA); desmosome assembly (IMP); energy reserve metabolic process (TAS); epidermal growth factor receptor signaling pathway (TAS); extracellular matrix organization (TAS); fibroblast growth factor receptor signaling pathway (TAS); gene expression (TAS); histone H3-T6 phosphorylation (IDA); inactivation of MAPK activity (IEA); induction of positive chemotaxis (IEA); innate immune response (TAS); intrinsic apoptotic signaling pathway (IEA); mRNA metabolic process (TAS); negative regulation of adenylate cyclase activity (ISS); negative regulation of cell proliferation (IEA); negative regulation of glial cell apoptotic process (IMP); negative regulation of glucose import (IEA); negative regulation of insulin receptor signaling pathway (IEA); neurotrophin TRK receptor signaling pathway (TAS); neutrophil chemotaxis (IEA); peptidyl-serine autophosphorylation (IEA); phototransduction, visible light (TAS); platelet activation (TAS); positive regulation of angiogenesis (IMP); positive regulation of blood vessel endothelial cell migration (IDA); positive regulation of cardiac muscle hypertrophy (ISS); positive regulation of cell adhesion (IMP); positive regulation of cell migration (IMP); positive regulation of dense core granule biogenesis (ISS); positive regulation of endothelial cell migration (IMP); positive regulation of endothelial cell proliferation (IMP); positive regulation of ERK1 and ERK2 cascade (ISS); positive regulation of inflammatory response (IEA); positive regulation of lipopolysaccharide-mediated signaling pathway (IMP); positive regulation of macrophage differentiation (ISS); positive regulation of mitotic cell cycle (IMP); positive regulation of protein phosphorylation (IEA); protein phosphorylation (IDA); regulation of insulin secretion (TAS); regulation of muscle contraction (IEA); regulation of peptidyl-tyrosine phosphorylation (IEA); regulation of platelet aggregation (IDA); regulation of rhodopsin mediated signaling pathway (TAS); regulation of the force of heart contraction (IEA); response to interleukin-1 (IMP); rhodopsin mediated signaling pathway (TAS); RNA metabolic process (TAS); signal transduction (TAS); small molecule metabolic process (TAS); synaptic transmission (TAS)
GO component: apical part of cell (IEA); cytoplasm (IDA); cytosol (IDA); dendrite (IEA); endoplasmic reticulum (IDA); extracellular vesicular exosome (IDA); mitochondrion (IDA); neuronal cell body (IEA); nucleoplasm (TAS); perinuclear region of cytoplasm (ISS); photoreceptor outer segment (IEA); plasma membrane (IDA)
Domains: AGC-kinase, C-terminal; C2 domain; Diacylglycerol/phorbol-ester binding; Protein kinase, ATP binding site; Protein kinase C, alpha/beta/gamma types; Protein kinase C-like, phorbol ester/diacylglycerol-binding domain; Protein kinase, C-terminal; Protein kinase domain; Protein kinase-like domain; Serine/threonine/dual specificity protein kinase, catalytic domain; Serine/threonine-protein kinase, active site